Text mining of the figure suggests these Homo sapiens genes: CYP7A1, ABCG5, ABCG8

Caption: Enterohepatic circulation of the bile. Bile acids are synthesized from cholesterol in the hepatocytes. CYP7A1 regulates the rate-limiting step in the classic bile acid biosynthetic pathway. Bile acids are secreted into the gallbladder via BSEP. Phospholipids are transported via MDR2, and cholesterol is transported by the ABCG5/G8 transporters into the bile. In the gallbladder, bile acids, phospholipids, and cholesterol form mixed micelles to solubilize cholesterol and to reduce bile acid toxicity. After meal intake, gallbladder releases bile into the small intestine where bile acids facilitate the absorption of dietary lipids and vitamins. At the terminal ileum, most of the bile acids are reabsorbed by ASBT into the enterocytes, and secreted into the portal circulation via basolateral bile acid transporters Ostα/Ostβ. At the basolateral membrane of the hepatocytes, bile acids are taken up by the NTCP transporter for resecretion into the gallbladder.
Paper: Bile Acid Signaling in Liver Metabolism and Diseases. Tiangang Li, et al. J Lipids. 2012;2012:754067. PMC3185234, F1
Pathway figure: Enterohepatic circulation of the bile
